Target: MTIF3
Organism: Homo sapiens
Identifier: Q9H2K0
Protein name: Translation initiation factor IF-3, mitochondrial

Regulation collected from pathway and interaction resources:
1. FOXP3 (Forkhead box protein P3) regulates transcription of MTIF3 [HTRIdb; PMID 20554955]

Intercellular roles and location: intracellular